Signed pathway graph from Reactome. Organism: Homo sapiens.

O2 activates or gives rise to (+) Protoporphyrin; H2O; CO2; H2O2; Protoporphyrinogen IX
ALAD homooctamer (Zinc cofactor) activates or gives rise to (+) H2O; Zn2+; ALAD homooctamer (Pb and Zn bound)
Gly activates or gives rise to (+) CO2; 5-Aminolevulinate; CoA
Pb activates or gives rise to (+) Zn2+; ALAD homooctamer (Pb and Zn bound)
Pb inhibits (-) HEME
Succinyl-CoA activates or gives rise to (+) CO2; 5-Aminolevulinate; CoA
5-Aminolevulinate activates or gives rise to (+) Porphobilinogen; H2O; 5-Aminolevulinate
Porphobilinogen activates or gives rise to (+) Hydroxymethylbilane; NH3
Fe++ activates or gives rise to (+) H+; HEME
UROD homodimer activates or gives rise to (+) CO2; Coproporphyrinogen III
CPO homodimer activates or gives rise to (+) Protoporphyrinogen IX
FECH homodimer (2Fe-2S cluster) activates or gives rise to (+) HEME
PPO homodimer (FAD cofactor) activates or gives rise to (+) H2O
Porphobilinogen deaminase (dipyrromethane cofactor) activates or gives rise to (+) NH3
UROS activates or gives rise to (+) H2O
Coproporphyrinogen III activates or gives rise to (+) Coproporphyrinogen III; CO2; H2O2; Protoporphyrinogen IX
Protoporphyrinogen IX activates or gives rise to (+) Protoporphyrin; H2O
Protoporphyrin activates or gives rise to (+) Protoporphyrin; H+; HEME
HEME inhibits (-) CoA
Hydroxymethylbilane activates or gives rise to (+) Uroporphyrinogen III; Uroporphyrinogen I; H2O
H2O activates or gives rise to (+) Hydroxymethylbilane; NH3
Uroporphyrinogen I activates or gives rise to (+) Coproporphyrinogen I; CO2
Uroporphyrinogen III activates or gives rise to (+) CO2; Coproporphyrinogen III

Genes (5): ALAD, CPO, FECH, UROD, UROS

Pathway: Heme biosynthesis